Reaction catalysed:
- L-tyrosine methyl ester + 3'-phosphoadenylyl sulfate = L-tyrosine methyl ester 4-sulfate + adenosine 3',5'-bisphosphate + H(+)
Rhea reactions: L-tyrosine methyl ester + 3'-phosphoadenylyl sulfate = L-tyrosine methyl ester 4-sulfate + adenosine 3',5'-bisphosphate + H(+) (RHEA:19977)

This is EC 2.8.2.9, tyrosine-ester sulfotransferase.
Class: Transferases (EC 2.-.-.-) > Transferring sulfur-containing groups (EC 2.8.-.-) > Sulfotransferases (EC 2.8.2.-)
Comments:
- Phenols and organic hydroxylamines can act as acceptors (cf. EC 2.8.2.1).
